Events in order:
1. Molecular initiating event: Increase, Oxidative Stress [molecular level]
2. Key event: Cilia Beat Frequency, Decreased [cellular level]
3. Key event: Mucociliary Clearance, Decreased [individual level]
4. Adverse outcome: Decrease, Lung function [individual level]

Causal links:
- Increase, Oxidative Stress -> Cilia Beat Frequency, Decreased (adjacent, evidence high, quantitative understanding high)
- Cilia Beat Frequency, Decreased -> Mucociliary Clearance, Decreased (adjacent, evidence high, quantitative understanding moderate)
- Mucociliary Clearance, Decreased -> Decrease, Lung function (adjacent, evidence moderate, quantitative understanding moderate)

Prototypical stressors: Acrolein (CAS 107-02-8); Ozone (CAS 10028-15-6); Cigarette smoke (CAS NOCAS); Nitrogen dioxide (CAS 10102-44-0); Diesel engine exhaust (CAS NOCAS)

Taxa (evidence): Homo sapiens (high)
Life stages: All life stages
Sex: Mixed

Name: Oxidative stress Leading to Decreased Lung Function
Adverse outcome pathway 411, AOP-Wiki

Abstract:
We propose here an AOP that attempts to delineate how exposure to oxidative insults lead to decreased lung function (Luettich et al., 2021). This AOP evaluates one of the major processes known to be involved in regulating efficient mucociliary clearance (MCC)—ciliary function. MCC is a key aspect of the innate immune defense against airborne pathogens and inhaled chemicals and is governed by the concerted action of its functional components, the cilia and the airway surface liquid (ASL), which is composed of mucus and periciliary layers (Bustamante-Marin and Ostrowski, 2017). Disturbances in any of the processes regulating ciliary function can cause MCC dysfunction. Impaired MCC is linked to airway diseases such as chronic obstructive pulmonary disease (COPD) or asthma, both of which are characterized by decreased lung function and bear a significant risk of increased morbidity and mortality. Given the individual and public health burden of the consequences of lung function impairment, gaining a greater understanding of the underlying mechanisms is extremely important in the risk assessment of respiratory toxicants.
The KE proposed here are moderately to highly essential, and we judge the overall biological plausibility of this AOP as strong. The KER Oxidative stress leading to decreased CBF is supported by multiple studies across different species with ample empirical evidence reflecting both dose-response and time concordance. The KER Decreased CBF leading to decreased MCC lacks this expanse of empirical evidence, or the evidence does not fully support the causality between the KE even though the relationship is logical and plausible. Overall, our quantitative understanding of the AOP is moderate.

Background:
With a surface area of ~100 m2 and ventilated by 10,000 to 20,000 liters of air per day (National Research Council, 1988; Frohlich et al., 2016), the lungs are a major barrier that protect the body from a host of external factors that enter the respiratory system and may cause lung pathologies. Mucociliary clearance (MCC) is a key aspect of the innate immune defense against airborne pathogens and inhaled particles and is governed by the concerted action of its functional components, the cilia and the airway surface liquid (ASL), which comprises mucus and the periciliary layer (Bustamante-Marin and Ostrowski, 2017). In healthy subjects, ≥10 mL airway secretions are continuously produced and transported daily by the mucociliary escalator. Disturbances in any of the processes regulating ASL volume, mucus production, mucus viscoelastic properties, or ciliary function can cause MCC dysfunction and are linked to airway diseases such as chronic obstructive pulmonary disease (COPD) or asthma, both of which bear a significant risk of increased morbidity and mortality. The mechanism by which exposure to inhaled toxicants might lead to mucus hypersecretion and thereby impact pulmonary function has already been mapped in AOP148 on decreased lung function. However, whether an exposure-related decline in lung function is solely related to excessive production of mucus is debatable, particularly in light of the close relationship between mucus, ciliary function, and efficient MCC. To date, no single event has been attributed to MCC impairment, and it is likely that events described in this AOP as well as in AOP148, AOP424, and AOP425 have to culminate to lead to decreased lung function.

Regulatory relevance (Decrease, Lung function):
Established regulatory guideline studies for inhalation toxicity focus on evident clinical signs of systemic toxicity, including death, or organ-specific toxicity following acute and (sub)chronic exposure respectively. In toxicological and safety pharmacological studies with airborne test items targeting the airways or the lungs as a whole, lung function is a relevant endpoint for the characterization of potential adverse events (OECD, 2018a; Hoymann, 2012). Hence, the AO “decreased lung function” is relevant for regulatory decision-making in the context of (sub)chronic exposure (OECD, 2018b; OECD, 2018c).
Regulatory relevance of the AO “decreased lung function” is evident when looking at the increased risk of diseases in humans following inhalation exposure, and because of its links to other comorbidities and mortality.
To aid diagnosis and monitoring of fibrosis, current recommendations include both the recording of potential environmental and occupational exposures as well as an assessment of lung function (Baumgartner et al., 2000). The latter typically confirms decreased lung function as demonstrated by a loss of lung volume. As the disease progresses, dyspnea and lung function worsen, and the prognosis is directly linked to the decline in FVC (Meltzer and Noble, 2008).
Chronic exposure to cigarette smoke and other combustion-derived particles results in the development of COPD. COPD is diagnosed on the basis of spirometry results as laid out in the ATS/ERS Task Force documents on the standardization of lung function tests and their interpretation (Pellegrino et al., 2005; Culver et al., 2017, Graham et al., 2019). Rapid rates of decline in the lung function parameter FEV1 are linked to higher risk of exacerbations, increased hospitalization and early death (Wise et al., 2006; Celli, 2010). Reduced FEV1 also poses a risk for serious cardiovascular events and mortality associated with cardiovascular disease (Sin et al., 2005; Lee et al., 2015).

Overall assessment:
The experimental evidence to support the biological plausibility of the KERs from MIE to AO is moderate to strong overall for the AOP presented here, while there is a moderate concordance of dose-response relationships. In terms of essentiality, we have rated all of the KEs as either moderate or high.
AOPs such as this one can play a central role in risk assessment strategies for a wide variety of regulatory purposes by providing mechanistic support to an integrated approach to testing and assessment (IATA; (Clippinger et al., 2018)). IATAs are flexible frameworks that can be adapted to best address the regulatory question or purpose at hand. More specifically, this AOP can be applied to the risk assessment of inhaled toxicants, by enabling the development of testing strategies through the assembly of existing information and the generation of new data where they are currently lacking. Targeted approaches to fill data gaps can be developed using new approach methodologies (NAMs) informed by this AOP.

Domain of applicability:
All KE proposed in this AOP occur and are measurable in several species, including frogs, mice, rats, guinea pigs, ferrets, cats, dogs, cows, monkeys, and humans. The majority of the supporting empirical evidence derives from studies in rodent and human systems, and experimental findings in animals appear to be highly translatable to humans.
Data regarding the applicability of KE to all life-stages from birth to adulthood are available for the MIE (Oxidative Stress), KE1908 (Cilia Beat Frequency, Decreased), KE1909 (Mucociliary Clearance, Decreased), and AO (Decreased Lung Function), and indicate that they apply to all life stages. It is also worth noting here that age-dependent decreases in CBF, MCC, and lung function have been demonstrated in several species (e.g., guinea pigs, mice, and humans) and reflect normal physiological aging processes (Bailey et al., 2014; Grubb et al., 2016; Ho et al., 2001; Joki and Saano, 1997; Paul et al., 2013; Sharma and Goodwin, 2006).
Gender-specific data relevant to the AOP network are not as widely available as species-specific data, and to our knowledge, the role of gender has not been systematically evaluated for all KE described here. Informative evidence on gender differences stems from patients with chronic pulmonary diseases, such as cystic fibrosis, asthma, COPD, and bronchiectasis, that are characterized by decreased lung function. Considering the importance of efficient MCC—brought about by the interactions of ciliary function, ASL homeostasis and mucus properties—for normal physiological function, we consider this AOP applicable to both genders.

Essentiality of the key events:
The definition of essentiality implies that the modulation of upstream KEs impacts the downstream KEs in an expected fashion. If blocked or failing to occur, the KEs in the current AOP will not necessarily stop the progression to subsequent KEs. Due to the complex biology of motile cilia formation and function, ASL homeostasis, mucus properties and their concerted impact on MCC, the KEs and AO may be triggered because of alternative pathways or biological redundancies. However, when exacerbated, the KEs promote the occurrence of downstream events eventually leading to the AO. The causal pathway starting from the exposure to oxidants and leading to decreased lung function involves parallel routes with KEs, each of which is sufficient to cause the downstream KE to occur. Based on the evidence we judge the MIE (Oxidative Stress), KE1908 (Cilia Beat Frequency, Decreased), and KE1909 (Mucociliary Clearance, Decreased) as highly essential.

Weight of evidence:
We judge the overall biological plausibility of this AOP as strong. The KER Oxidative stress leading to decreased CBF is supported by multiple studies across different species with ample empirical evidence reflecting both dose-response and time concordance. The KER Decreased CBF leading to decreased MCC lacks this expanse of empirical evidence, or the evidence does not fully support the causality between the KE even though the relationship is logical and plausible.

Quantitative considerations:
Overall, our quantitative understanding of the AOP network is moderate.
There is robust evidence that provides an insight into the KER Oxidative stress leading to decreased cilia beat frequency and Decreased cilia beat frequency leading to decreased MCC, and the dose response and temporal relationship between the two KE in question are well described and quantified for different stressors across different test systems. In some instances, we are less confident in our quantitative understanding. For example, dose response data as well as data supportive of the KE causality are limited for the KER Decreased MCC leading to decreased lung function.

Potential applications:
Given the individual and public health burden of the consequences of lung function impairment, gaining a greater understanding of the underlying mechanisms is extremely important in the risk assessment of respiratory toxicants. An integrated assessment of substances with the potential to be inhaled, either intentionally or unintentionally, could incorporate inhalation exposure and dosimetry modelling to inform an in vitro approach with appropriate exposure techniques and cell systems to assess KEs in this AOP (EPA’s Office of Chemical Safety and Pollution Prevention, 2019). Standardization and robustness testing of assays against explicit performance criteria using suitable reference materials can greatly increase the level of confidence in their use for KE assessment (Petersen et al., 2021). Much of the empirical evidence that supports the KERs in the qualitative AOP described here was obtained from in vitro studies using well-established methodologies for biological endpoint assessment. Being chemical agnostic, this AOP can be applied to a variety of substances that share the AO. For example, impaired MCC and decreased lung function have a long-known relationship with smoking, but little is known about the consequences of long-term use of alternative inhaled nicotine delivery products such as electronic cigarettes and heated tobacco products. This AOP can form the basis of an assessment strategy to evaluate the effects of exposure to aerosol from these products based on the KEs identified here.

References:
Bailey, K.L., Bonasera, S.J., Wilderdyke, M., Hanisch, B.W., Pavlik, J.A., DeVasure, J., et al. (2014). Aging causes a slowing in ciliary beat frequency, mediated by PKCε. Am. J. Physiol. Lung Cell. Mol. Physiol. 306, L584-L589.
Bustamante-Marin, X.M., and Ostrowski, L.E. (2017a). Cilia and Mucociliary Clearance. Cold Spring Harb. Persp. Biol. 9, a028241.
Clippinger, A.J., Allen, D., Behrsing, H., BéruBé, K.A., Bolger, M.B., Casey, W., et al. (2018). Pathway-based predictive approaches for non-animal assessment of acute inhalation toxicity. Toxicol. In Vitro 52, 131-145.
EPA’s Office of Chemical Safety and Pollution Prevention (2019). "FIFRA Scientific Advisory Panel Meeting Minutes and Final Report No. 2019-01 Peer Review on Evaluation of a Proposed Approach to Refine the Inhalation Risk Assessment for Point of Contact Toxicity: A Case Study Using a New Approach Methodology (NAM) December 4 and 6, 2018 FIFRA Scientific Advisory Panel Meeting". U.S. Environmental Protection Agency).
Frohlich, E., Mercuri, A., Wu, S., and Salar-Behzadi, S. (2016). Measurements of Deposition, Lung Surface Area and Lung Fluid for Simulation of Inhaled Compounds. Front. Pharmacol. 7, 181.
Grubb, B.R., Livraghi-Butrico, A., Rogers, T.D., Yin, W., Button, B., and Ostrowski, L.E. (2016). Reduced mucociliary clearance in old mice is associated with a decrease in Muc5b mucin. Am. J. Physiol. Lung Cell. Mol. Physiol. 310, L860-L867.
Ho, J.C., Chan, K.N., Hu, W.H., Lam, W.K., Zheng, L., Tipoe, G.L., et al. (2001). The effect of aging on nasal mucociliary clearance, beat frequency, and ultrastructure of respiratory cilia. Am. J. Respir. Crit. Care Med. 163, 983-988.
Joki, S., and Saano, V. (1997). Influence of ageing on ciliary beat frequency and on ciliary response to leukotriene D4 in guinea-pig tracheal epithelium. Clin. Exp. Pharmacol. Physiol. 24, 166-169.
Luettich, K., Sharma, M., Yepiskoposyan, H., Breheny, D., and Lowe, F. J. (2021). An Adverse Outcome Pathway for Decreased Lung Function Focusing on Mechanisms of Impaired Mucociliary Clearance Following Inhalation Exposure. Frontiers in Toxicology, 55.
National Research Council (1988). Air Pollution, the Automobile, and Public Health. Washington, DC: The National Academies Press.
Paul, P., Johnson, P., Ramaswamy, P., Ramadoss, S., Geetha, B., and Subhashini, A. (2013). The effect of ageing on nasal mucociliary clearance in women: a pilot study. ISRN 2013, 598589.
Petersen, E.J., Sharma, M., Clippinger, A.J., Gordon, J., Katz, A., Laux, P., et al. (2021). Use of Cause-and-Effect Analysis to Optimize the Reliability of In Vitro Inhalation Toxicity Measurements Using an Air–Liquid Interface. Chem. Res. Toxicol. 34, 1370–1385.
Sharma, G., and Goodwin, J. (2006). Effect of aging on respiratory system physiology and immunology. Clin. Interv. Aging 1, 253-260.